Torres2019 - Contextualized P. pastoris GSMM under glucose growth and various oxygenation levels (BioModels MODEL1910040001): Other Amino Acid Metabolism
Organism: Komagataella pastoris
24 reactions and 31 genes.

reaction | equation | compartment | EC | gene rule | PMID
4-acetamidobutyrate deacetylase | H2O + 4-Acetamidobutanoate => Acetate + 4-Aminobutanoate | cytosol | 3.5.1.63 | - | -
N-acetylputrescine: oxygen oxireductase (deaminating) | H2O + Oxygen + N-Acetylputrescine => Ammonium + H2O2 + N4-Acetylaminobutanal | cytosol | 1.4.3.4 | - | -
lactaldehyde dehydrogenase | H2O + NAD+ + L-Lactaldehyde => 2 H+ + NADH + L-Lactate | cytosol | 1.2.1.21 | - | -
nitrilase | 2 H2O + alpha-Aminopropiononitrile => Ammonium + L-Alanine | cytosol | 3.5.5.1 | COBRAProtein238 or COBRAProtein239 or COBRAProtein240 | -
g-glutamyltransferase | Reduced glutathione + L-Alanine => Cys-Gly + 5-L-Glutamyl-L-alanine | cytosol | 2.3.2.2 | COBRAProtein200 | -
alanyl aminopeptidase (cys-gly) | H2O + Cys-Gly => Glycine + L-Cysteine | cytosol | 3.4.11.1 | COBRAProtein349 or COBRAProtein346 or COBRAProtein347 or COBRAProtein343 or COBRAProtein344 or COBRAProtein345 or COBRAProtein348 | -
gamma-glutamylcysteine synthetase | L-Glutamate + ATP + L-Cysteine => H+ + Phosphate + ADP + gamma-L-Glutamyl-L-cysteine | cytosol | 6.3.2.2 | COBRAProtein793 | -
gamma-glutamylcyclotransferase | gamma-L-Glutamyl-L-cysteine => 5-Oxoproline + L-Cysteine | cytosol | 2.3.2.4 | - | -
5-Oxoproline amidohydrolase (ATP-hydrolysing) (ir) | 2 H2O + ATP + 5-Oxoproline => H+ + Phosphate + L-Glutamate + ADP | cytosol | 3.5.2.9 | COBRAProtein474 | -
glutathione synthetase | ATP + Glycine + gamma-L-Glutamyl-L-cysteine => H+ + Phosphate + ADP + Reduced glutathione | cytosol | 6.3.2.3 | COBRAProtein809 | -
glutathione peridoxase | 2 Reduced glutathione + H2O2 <=> 2 H2O + Oxidized glutathione | cytosol | 1.11.1.9 | COBRAProtein197 or COBRAProtein198 | -
glutathione oxidoreductase | H+ + NADPH + Oxidized glutathione => NADP + 2 Reduced glutathione | cytosol | 1.8.1.7 | COBRAProtein806 or COBRAProtein198 or COBRAProtein807 | -
glutathione hydralase (periplasmic) | H2O + Reduced glutathione => L-Glutamate + Cys-Gly | cytosol | 2.3.2.2 | COBRAProtein200 | -
nitrilase | 2 H2O + gamma-Amino-gamma-cyanobutanoate => Ammonium + L-Glutamate | cytosol | 3.5.5.1 | COBRAProtein238 or COBRAProtein239 or COBRAProtein240 | -
aspartate 1-decarboxylase | H+ + L-Aspartate => CO2 + beta-Alanine | cytosol | 4.1.1.11 | - | -
beta-alanine:2-oxoglutarate aminotransferase | 2-Oxoglutarate + beta-Alanine => L-Glutamate + 3-Oxopropanoate | cytosol | 2.6.1.19 | COBRAProtein350 or COBRAProtein351 | -
methylmalonate-semialdehyde dehydrogenase (malonic semialdehyde) | NAD+ + CoA + 3-Oxopropanoate => CO2 + NADH + Acetyl-CoA | cytosol | 1.2.1.18 | - | - Closed in the default model.
Peptide alpha-N-acetyltransferase | Acetyl-CoA + Peptide => CoA + Nalpha-Acetylpeptide | cytosol | 2.3.1.88 | COBRAProtein244 or COBRAProtein243 | -
Spermidine:(acceptor) oxidoreductase | H2O + Oxygen + Spermidine => H2O2 + 4-Aminobutanal + 1,3-Diaminopropane | cytosol | 1.5.99.6 | - | -
primary-amine oxidase | H2O + Oxygen + 1,3-Diaminopropane => Ammonium + H2O2 + 3-Aminopropanal | cytosol | 1.4.3.21, 1.4.3.22 | COBRAProtein422 or COBRAProtein423 or COBRAProtein421 | -
(5-L-glutamyl)-peptide:amino-acid 5-glutamyltransferase | (5-L-Glutamyl)-peptide + Amino acid <=> Peptide + 5-L-Glutamyl amino acid | cytosol | 2.3.2.2 | COBRAProtein200 | -
S-adenosylmethioninamine:cadaverine 3-aminopropyltransferase | S-Adenosylmethioninamine + Cadaverine => H+ + 5-Methylthioadenosine + Aminopropylcadaverine | cytosol | 2.5.1.16 | COBRAProtein556 | -
Aminobutyraldehyde dehydrogenase, mitochondrial | H2O + NAD+ + 4-Aminobutanal => 2 H+ + NADH + 4-Aminobutanoate | mitochondria | 1.2.1.3 | COBRAProtein133 or COBRAProtein134 or COBRAProtein135 or COBRAProtein136 | -
glycylpeptide N-tetradecanoyltransferase | Tetradecanoyl-CoA + Glycylpeptide => H+ + CoA + N-Tetradecanoylglycylpeptide | cytosol | 2.3.1.97 | COBRAProtein791 | -

Genes: COBRAProtein197, COBRAProtein198, COBRAProtein200, COBRAProtein238, COBRAProtein239, COBRAProtein240, COBRAProtein244, COBRAProtein243, COBRAProtein349, COBRAProtein346, COBRAProtein347, COBRAProtein343, COBRAProtein344, COBRAProtein345, COBRAProtein348, COBRAProtein350, COBRAProtein351, COBRAProtein474, COBRAProtein422, COBRAProtein423, COBRAProtein421, COBRAProtein556, COBRAProtein133, COBRAProtein134, COBRAProtein135, COBRAProtein136, COBRAProtein791, COBRAProtein793, COBRAProtein806, COBRAProtein807, COBRAProtein809